EC 1.4.3.3: D-amino-acid oxidase (BRENDA) (part 16 of 19)
Reaction: a D-amino acid + H2O + O2 = a 2-oxo carboxylate + NH3 + H2O2

pH optimum:
- 10 (substrate D-alanine); Homo sapiens [Murtas 2017]
- 6.5-8.5; Glutamicibacter protophormiae [Geueke 2007]
- 7.3; Trigonopsis variabilis [Verweij 1993]
- 7.4 (assay at); Homo sapiens, Sus scrofa [Nguyen 2009]
- 7.4-8.2; Oncorhynchus mykiss [Sarower 2003b]
- 7.5; Trigonopsis variabilis [Pollegioni 1993b, Pollegioni 2004]
- 7.5 (assay at); Trigonopsis variabilis [Mueller 2010, Wong 2010]
- 7.5-8; Trigonopsis variabilis, Rubrobacter xylanophilus [Schraeder 1996, Takahashi 2014]
- 8; uncultured bacterium, Rasamsonia emersonii [Ou 2015, Shimekake 2019]
- 8 (assay at); Trigonopsis variabilis [Dib 2008]
- 8 (free enzyme); Rhodotorula toruloides [Kuan 2008]
- 8-8.5; Rhodotorula toruloides [Pollegioni 1992]
- 8-8.5 (immobilized enzyme); Rhodotorula toruloides [Pernot 2008]
- 8-9 (D-alanine, immobilized enzyme); Sus scrofa [Tosa 1974]
- 8.2 (assay at); Homo sapiens, Rattus norvegicus [Smith 2009, Zhao 2009a]
- 8.3 (assay at); Mus musculus, Homo sapiens, Sus scrofa, Caenorhabditis elegans [Abou El-Magd 2009, Tojo 2009, Katane 2010b]
- 8.3-9; Xenopus laevis [Soma 2013]
- 8.5; Candida tropicalis, Cyprinus carpio [Yoshizawa 1986, Sarower 2005]
- 8.5 (assay at); Rhodotorula toruloides, Rattus norvegicus, Homo sapiens [Rosini 2009, Duplantier 2009, Romano 2009, Saam 2010, Caldinelli 2010]
- 8.5 (immobilized and soluble enzyme); Rhodotorula toruloides, Trigonopsis variabilis [Wang 2008b]
- 8.5 (native and double fusion enzymes); Rhodotorula toruloides, Trigonopsis variabilis [Wang 2008a]
- 8.5 (wild-type enzyme and mutant enzyme DELTASer308-Lys321); Rhodotorula toruloides [Piubelli 2002]
- 8.5-9.5 (D-alanine, free enzyme); Sus scrofa [Tosa 1974]
- 9; Rhodotorula toruloides [Pollegioni 2004]
- 9 (immobilized enzyme); Rhodotorula toruloides [Kuan 2008]
- 9-10; Sus scrofa [Pollegioni 2004]
- 9-10 (wild-type enzyme and mutant enzyme F42C); Sus scrofa [Bakke 2006]
- 9-9.2 (D-methionine); Neurospora crassa [Rosenfeld 1977]
- 9.5 (substrate D-serine); Homo sapiens [Murtas 2017]

pH range:
- 5-7; Trigonopsis variabilis [Pollegioni 1993b]
- 6.5-10 (pH 6.5: about 55% of maximal activity, pH 10.0: about 50% of maximal activity); Trigonopsis variabilis [Pollegioni 2004]
- 6.5-10 (pH 6.5: about 55% of maximal activity, pH 10.0: about 80% of maximal activity); Rhodotorula toruloides [Pollegioni 2004]
- 6.5-11 (pH 6.5: about 75% of maximal activity, pH 11.0: about 75% of maximal activity); Cyprinus carpio [Sarower 2005]
- 6.8-8.5; Rhodotorula toruloides, Trigonopsis variabilis [Pollegioni 2000]
- 7-9; uncultured bacterium [Ou 2015]
- 7.3-10.3 (less than 50% of maximal activity above and below, D-alanine, immobilized enzyme); Sus scrofa [Tosa 1974]
- 7.5-11 (pH 7.5 and pH 11: about 40% of maximal activity); Sus scrofa [Bakke 2006]
- 7.7-10.5 (less than 50% of maximal activity above and below, D-alanine, free enzyme); Sus scrofa [Tosa 1974]
- 8.4-10 (pH 8.4: about 60% of maximal activity, pH 9.0-10.0: maximum); Sus scrofa [Pollegioni 2004]

Temperature optimum:
- 15 °C (assay at); Rhodotorula toruloides [Rosini 2009, Saam 2010]
- 20-30 °C; Neurospora crassa [Rosenfeld 1977]
- 22 °C (assay at); Trigonopsis variabilis [Wong 2010]
- 25 °C; Trigonopsis variabilis [Verweij 1993]
- 25 °C (assay at); Mus musculus, Homo sapiens, Sus scrofa [Abou El-Magd 2009, Romano 2009, Caldinelli 2010]
- 30 °C (assay at); Trigonopsis variabilis [Dib 2008]
- 35 °C; Cyprinus carpio [Sarower 2005]
- 35-40 °C; Xenopus laevis [Soma 2013]
- 37 °C; uncultured bacterium [Ou 2015]
- 37 °C (assay at); Homo sapiens, Rattus norvegicus, Mus musculus, Trigonopsis variabilis, Caenorhabditis elegans [Smith 2009, Zhao 2009a, Tojo 2009, Mueller 2010, Katane 2010b]
- 39 °C (30 min, 50% decrease in activity); Sus scrofa [Tishkov 2005]
- 40 °C (free enzyme); Rhodotorula toruloides [Hsieh 2009]
- 40-45 °C; Rhodotorula toruloides [Pollegioni 1992]
- 44 °C (30 min, 50% decrease in activity); Rhodotorula toruloides [Tishkov 2005]
- 45 °C; Homo sapiens [Murtas 2017]
- 45 °C (D-alanine, free and immobilized enzyme); Sus scrofa [Tosa 1974]
- 45-50 °C (wild-type enzyme); Sus scrofa [Bakke 2006]
- 50 °C (double fusion enzyme); Rhodotorula toruloides [Wang 2008a]
- 50 °C (free and immobilized enzymes); Rhodotorula toruloides [Kuan 2008]
- 50 °C (free enzyme); Rhodotorula toruloides [Wang 2008b]
- 50 °C (immobilized enzyme); Rhodotorula toruloides [Hsieh 2009]
- 54 °C (30 min, 50% decrease in activity); Trigonopsis variabilis [Tishkov 2005]
- 55 °C; Trigonopsis variabilis, Rasamsonia emersonii [Pollegioni 1993b, Shimekake 2019]
- 55 °C (immobilized and soluble enzyme); Trigonopsis variabilis [Wang 2008b]
- 55 °C (immobilized enzyme); Rhodotorula toruloides [Wang 2008b]
- 55 °C (mutant enzyme F42C); Sus scrofa [Bakke 2006]
- 55 °C (native enzyme); Rhodotorula toruloides [Wang 2008a]
- 60 °C (double fusion enzyme); Trigonopsis variabilis [Wang 2008a]
- 65 °C; Rubrobacter xylanophilus [Takahashi 2014]
- 65 °C (native enzyme); Trigonopsis variabilis [Wang 2008a]

Temperature range:
- 20-60 °C (20°C: about 75% of maximal activity, 60°C: about 40% of maximal activity); Cyprinus carpio [Sarower 2005]
- 27-60 °C (less than 50% of maximal activity above and below, D-alanine); Sus scrofa [Tosa 1974]
- 30-48 °C (the enzyme shows 65 % of its maximum activity at a temperature below 30°C and 80 % of its maximum activity from 35 to 48°C); uncultured bacterium [Ou 2015]
- 30-50 °C (less than 50% of maximal activity above and below); Rhodotorula toruloides [Pollegioni 1992]
- 30-60 °C (30°C: about 50% of maximal activity, 60°C: about 40% of maximal activity, wild-type enzyme); Sus scrofa [Bakke 2006]
- 40-70 °C (40°C and 70°C: about 60% of maximal activity, mutant enzyme F42C); Sus scrofa [Bakke 2006]

pI:
- 4.4 (isoelectric focusing); Glutamicibacter protophormiae [Geueke 2007]
- 4.6-4.7 (and pI 7.6, isoelectrofocusing, wild-type enzyme); Rhodotorula toruloides [Piubelli 2002]
- 4.9; Trigonopsis variabilis [Tishkov 2005]
- 5.4-6.3 (the apoprotein gives a single band whose pI of 6.3 is very close to the theoretical value of 6.36, the holoenzyme yields three bands at pI 6.3, 5.9, and 5.4); Homo sapiens [Caldinelli 2009]
- 6.37; Sus scrofa [Mora 2009]
- 6.9 (and pI 6.8, isoelectrofocusing, mutant enzyme DELTASer308-Lys321); Rhodotorula toruloides [Piubelli 2002]
- 6.9 (and pI 8.8, isoelectrofocusing, wild-type enzyme); Rhodotorula toruloides [Piubelli 2002]
- 6.9 (pI: 7.2, 7.4 and 7.8); Rhodotorula toruloides [Tishkov 2005]
- 7 (pI: 7.0 and 7.2); Sus scrofa [Tishkov 2005]
- 7.1 (and pI 8.2, isoelectrofocusing, mutant enzyme DELTASer308-Lys321); Rhodotorula toruloides [Piubelli 2002]
- 7.1 (pI: 7.0 and 7.2); Sus scrofa [Tishkov 2005]
- 7.1 (pI: 7.2, 7.4 and 7.8); Rhodotorula toruloides [Tishkov 2005]

pH stability:
- 10.5 (remains fully stable up to pH 10.5); [Candida] boidinii [Pollegioni 2008]
- 11.5 (82.6% of DAAO activity is still retained after treatment with base (pH 11.5, 30 min) and heating (65°C, 2 min)); Komagataella pastoris [Tan 2007]
- 11.5 (both the activity and stability of the enzyme are slightly impaired at pH 11.5 (30 min)); Komagataella pastoris [Tan 2011]
- 4-10 (60 min, fully stable within); Homo sapiens [Murtas 2017]
- 4-11 (at pH 4, about 40% of the maximal activity is observed for the immobilized DAO while no activity is detected for the soluble enzyme, at pH 11 immobilized DAO has 65% of the maximal activity, whereas the soluble DAOs retains only 39% of the maximal activity); Rhodotorula toruloides [Wang 2008b]
- 4-11 (at pH 4, about 40% of the maximal activity is observed for the immobilized DAO while no activity is detected for the soluble enzyme, at pH 11 immobilized DAO has 75% of the maximal activity, whereas the soluble DAOs retains only 13% of the maximal activity); Trigonopsis variabilis [Wang 2008b]
- 5-10 (free and immobilized enzymes, stable, profile, overview); Rhodotorula toruloides [Hsieh 2009]
- 5-10 (retains more than 80% of the maximal activity after incubation for 60 min at pH 5-10); Rhodotorula toruloides, Trigonopsis variabilis [Wang 2008a]
- 5-8 (the enzyne is stable at a pH 5.0 to 8.0 for 1 h at 55°C); Rubrobacter xylanophilus [Takahashi 2014]
- 5.4-8.5 (the response to 0.01 mM D-serine increases from pH 5.4 to 8.0, reaches a maximum at pH 8.0-8.5, and decreases at higher values, the response at physiological pH (7.4) is 80.7% of the maximum response observed at pH 8.5); Rhodotorula toruloides [Pernot 2008]
- 5.5-11 (1 h, stable); Cyprinus carpio [Sarower 2005]
- 5.5-9 (25°C, 24 h, stable, wild-type enzyme and mutant enzyme F42C); Sus scrofa [Bakke 2006]
- 6-10; Trigonopsis variabilis [Wong 2010]
- 6-10 (stable for at least 1 h); Rasamsonia emersonii [Shimekake 2019]
- 6-8 (stable); Sus scrofa, Rhodotorula toruloides, Trigonopsis variabilis [Tishkov 2005]
- 6-8.2; Rhodotorula toruloides [Pollegioni 2007b]
- 6-8.2 (stable from pH 6.0 to 8.2, above which a slight but continuous decrease in protein stability is observed); Trigonopsis variabilis, Rubrobacter xylanophilus, Mycobacterium leprae, Glutamicibacter protophormiae, Fusarium solani, Rhodotorula toruloides [Pollegioni 2008]
- 6-9; Glutamicibacter protophormiae [Geueke 2007]
- 6-9 (wild-type enzyme and mutant enzyme DELTASer308-Lys321 are stable betweeen); Rhodotorula toruloides [Piubelli 2002]
- 7.3-7.9 (30 min stable); Rhodotorula toruloides [Pollegioni 1992]
- 8 (unstable above); Rhodotorula toruloides [Simonetta 1987]
- 8-9 (at pH 8 immobilized enzyme (onto Ni2+-chelated NTA magnetic beads) activity decreases to 44% while the free enzyme showed optimal activity, the activities of both enzyme forms decay similarily at pH values above 9, the free enzyme activity is less affected for pH values below 9 than the immobilized enzyme); Rhodotorula toruloides [Kuan 2008]
- 9.5 (maximal stability); Sus scrofa, Rhodotorula toruloides, Trigonopsis variabilis [Pollegioni 2004]

Thermal stability:
- thermal inactivation of D-amino acid oxidase from Trigonopsis variabilis occurs via three parallel paths of irreversible denaturation; Trigonopsis variabilis [Dib 2006]
- 15-40 °C (the response to D-serine increases with temperature, from 15 to 40°C, the sensitivity at 37°C is 75% higher than that at 25°C); Rhodotorula toruloides [Pernot 2008]
- 25-50 °C (added FAD does not stabilize DAO at and below 35°C, but it contributes up to 3.6fold extra stability to the enzyme activity at temperatures higher than 35°C, with a half-life of 60 h encapsulated DAO is 720fold more stable than the free enzyme under conditions of bubble aeration at 25°C, the soluble oxidase is stabilized by added FAD only at temperatures of 35°C or greater, at 50°C encapsulated preparations of the oxidase are much more stable than the free enzyme whose half-life is only 40 min); Trigonopsis variabilis [Nahalka 2008]
- 25-65 °C (the activity profiles of soluble and immobilized DAOs at 25-65°C are similar, immobilized DAO exhibits a melting temperature of 60°C, which is 15°C higher than those for the soluble counterpart); Rhodotorula toruloides [Wang 2008b]
- 25-65 °C (the activity profiles of soluble and immobilized DAOs at 25-65°C are similar, immobilized DAO exhibits a melting temperature of 60°C, which is 8°C higher than those for the soluble counterpart); Trigonopsis variabilis [Wang 2008b]
- 30 °C (after 30min incubation at 45°C, the activity is completely lost); Rhodotorula toruloides [Pollegioni 2008]
- 30 °C (increasing the temperature to 30°C does not affect the specific activity but enhances the volumetric enzyme activity by 22% due to its effect on cell growth); Trigonopsis variabilis [Dib 2007]
- 30-45 °C (loss of secondary structure and inactivation occurs over a range of 30°C to 45°C, the melting temperature is at 41.4°C); Trigonopsis variabilis [Arroyo 2007]
- 30-50 °C (does not lose activity at temperatures up to 30°C for at least 2 h and has a half-life of 21 min at 40°C and of 2 min at 50°C when it is incubated in 100 mM TEA-HCl buffer (pH 7.6)); Glutamicibacter protophormiae [Geueke 2007]
- 30-60 °C (retains more than 80% of the maximal activity after incubation for 60 min at 30-60°C); Rhodotorula toruloides [Wang 2008a]
- 30-64 °C (50% of the initial enzymatic activity is lost after 1h at 64°C. The half-lives of the enzyme are 462 h at 30°C and 114 h at 50°C); Rubrobacter xylanophilus [Takahashi 2014]
- 30-65 °C (the half-life reaches 14.5 d at 30°C); Komagataella pastoris [Tan 2007]
- 35 °C (30 min, about 30% loss of activity); Sus scrofa, Rhodotorula toruloides [Pollegioni 2004]
- 35 °C (stable up to 35°C, sharp decrease in activity at higher temperatures); Rhodotorula toruloides [Pollegioni 2007b]
- 35-45 °C (when temperature exceeds 35°C, the recombinant enzyme dramatically loses ist activity after 15 min of incubation. When incubated over 45°C for 5 min, the enzyme maintains about 30 % residual activity); uncultured bacterium [Ou 2015]
- 37-60 °C (retains more than 80% of the maximal activity after incubation for 60 min at 37-60°C); Trigonopsis variabilis [Wang 2008a]
- 4 °C (24 h, 50% loss of activity); Trigonopsis variabilis [Kubicek-Pranz 1985]
- 40 °C (30 min, about 40% loss of activity); Sus scrofa [Pollegioni 2004]
- 40 °C (30 min, about 95% loss of activity); Rhodotorula toruloides [Pollegioni 2004]
- 40 °C (30 min, stable); Trigonopsis variabilis [Pollegioni 2004]
- 40 °C (30 min, wild-type holoenzym retains 60% of the initial activity, wild-type apoprotein retains 20% of the initial activity, mutant holoenzyme DELTASer308-Lys321 retains less than 5% of the initial activity); Rhodotorula toruloides [Piubelli 2002]
- 40 °C (50 h, pH 7.5, about 45% loss of activity of enzyme after multisubunit immobilization on highly activated glyoxyl agarose, protein concentration 0.0067 mg/ml); Rhodotorula toruloides [Betancor 2003]
- 40 °C (50 h, pH 7.5, about 45% loss of activity of enzyme after multisubunit immobilization on highly activated glyoxyl agarose, protein concentration 0.2 mg/ml); Trigonopsis variabilis [Betancor 2003]
- 40 °C (stable up to 40°C, the enzyme has decreased stability at temperatures beyond and is completely inactivated at 65°C); Trigonopsis variabilis [Pollegioni 2007b]
- 42 °C (50 h, pH 7.5, about 60% loss of activity of enzyme after multisubunit immobilization on highly activated glyoxyl agarose, protein concentration 0.067 mg/ml and 50 mM FAD, 95% loss of activity without FAD); Trigonopsis variabilis [Betancor 2003]
- 45 °C (10 min, 35% loss of activity); Chlorella vulgaris [Pistorius 1977]
- 45 °C (30 min, about 15% loss of activity); Trigonopsis variabilis [Pollegioni 2004]
- 45 °C (30 min, about 50% loss of activity); Sus scrofa [Pollegioni 2004]
- 45 °C (60 min pH 8.5, fully stable); Homo sapiens [Murtas 2017]
- 45 °C (fully stable up to 45°C (100% of residual activity after 30 min incubation)); Trigonopsis variabilis [Pollegioni 2008]
- 45 °C (wild-type enzyme is unstable above); Sus scrofa [Bakke 2006]
- 48 °C (melting temperature of dimeric wild-type enzyme); Rhodotorula toruloides [Pollegioni 2003]
- 50 °C (10 min, 57% loss of activity); Chlorella vulgaris [Pistorius 1977]
- 50 °C (30 min, about 75% loss of activity); Sus scrofa [Pollegioni 2004]
- 50 °C (half-life time of native enzyme is 1.69 h, half-life time of oxidatively modified enzyme C106C108-(SO2H) is 0.85 h. Thermal inactivation of D-amino acid oxidase from Trigonopsis variabilis occurs via three parallel paths of irreversible denaturation. One main path leading to inactivation is FAD release, a process whose net rate is 25-fold lower in the oxidized form of TvDAO. Cofactor dissociation is kinetically coupled to aggregation and can be blocked completely by the addition of free FAD. Aggregation is markedly attenuated in the less stable Cys108-SO2H-containing enzyme. A third, however, slow process is the conversion of the native enzyme into the oxidized form); Trigonopsis variabilis [Dib 2006]
- 50 °C (inactivation of the enzyme at 50°C proceeds via two main pathways: partial loss of protein structure leading to a denatured holoenzyme, and reversible release of FAD cofactor generating inactive apoenzyme, mechanism, overview); Trigonopsis variabilis [Dib 2008]
- 50 °C (pH 6.0, stable); Sus scrofa [Bakke 2004]
- 50 °C (stable below); Cyprinus carpio [Sarower 2005]
- 50 °C (stable for 1 h); Rasamsonia emersonii [Shimekake 2019]
- 50 °C (the native enzyme is inacivated after 1 h at 50°C whereas the immobilized enzyme (onto Ni2+-chelated NTA magnetic beads) retains 56% of the initial activity); Rhodotorula toruloides [Kuan 2008]
- 50-65 °C; Trigonopsis variabilis [Wong 2010]
- 52 °C (10 min, 76% loss of activity); Chlorella vulgaris [Pistorius 1977]
- 52 °C (pH 5.2, addition of benzoic acid or m-toluic acid, 7 min stable); Trigonopsis variabilis [Berg 1976]
- 52 °C (unfolding temperature); Homo sapiens [Molla 2006]
- 54 °C (melting temperature of DELTAloop mutant in which 14 residues belonging to a loop connecting strands betaF5-beta-F6 have been deleted); Rhodotorula toruloides [Pollegioni 2003]
- 55 °C (1 h, mutant enzyme F42C retains more than 70% of activity, wild-type enzyme retains only 10% activity); Sus scrofa [Bakke 2006]
- 55 °C (30 min, about 55% loss of activity); Trigonopsis variabilis [Pollegioni 2004]
- 55 °C (30 min, complete loss of activity); Sus scrofa [Pollegioni 2004]
- 55 °C (TvDAAO is active after heat treatment for 30 min); Trigonopsis variabilis [Wong 2010]
- 55-70 °C (soluble enzyme remains stable up to 55°C and retains more than 70% activity after 60 incubation, thermal stability up to 70°C is improved by chemical modification with soluble dextran); Sus scrofa [Pollegioni 2007b]
- 60 °C (10 min, 93% loss of activity); Chlorella vulgaris [Pistorius 1977]
- 60 °C (10 min, about 55% loss of activity, free and immobilized enzyme); Sus scrofa [Tosa 1974]
- 60 °C (30 min, about 80% loss of activity); Trigonopsis variabilis [Pollegioni 2004]
- 60 °C (T50 value); Rasamsonia emersonii [Shimekake 2019]
- 65 °C (10 min, complete loss of activity); Chlorella vulgaris [Pistorius 1977]
- 65 °C (30 min, complete loss of activity); Trigonopsis variabilis [Pollegioni 2004]
- 65 °C (60 min, complete inactivation); Homo sapiens [Murtas 2017]
- 70 °C (dextran-conjugated enzyme is stable); Sus scrofa [Bakke 2004]

Stability:
- 2-mercaptoethanol stabilizes; Rhodotorula toruloides, Trigonopsis variabilis [Pollegioni 1992, Pollegioni 1993b]
- benzoic acid stabilizes; Trigonopsis variabilis [Berg 1976]
- carrier-free enzyme is entrapped in semipermeable microcapsules produced from the polycation poly(methylene-co-guanidine) in combination with CaCl2 and the polyanions alginate and cellulose sulfate, the effectiveness of the entrapped oxidase for O2-dependent conversion of D-methionine at 25°C is 75-95% of the free enzyme preparation; Trigonopsis variabilis [Nahalka 2008]
- cetylpyridinium bromide stabilizes; Rhodotorula toruloides [Simonetta 1987]
- changes in ionic strength, I: 16-82 mM, have only moderate effect on enzyme stability, stability maximum is 50 mM; Rhodotorula toruloides [Pollegioni 1992]
- chymotrypsin, 10% w/w, no effect; Sus scrofa [Tarelli 1990]
- covalent modification of DAO using maleimide-activated PEG5000 yields a stable bionconjugate in which three exposed cysteine side chains are derivatized, the PEGylated enzyme shows approximately 3.3fold slowed dissociation of the FAD cofactor at 50°C, and this causes a 2fold thermostabilization of the enzyme activity; Trigonopsis variabilis [Nidetzky 2007]
- D-amino acid oxidase fused to an elastin-like polypeptide exhibits enzymatic activity that is about 1.6times that of the free enzyme and shows higher stability; Homo sapiens [Du 2015]
- DAAO immobilized on a macro-porous carrier is higher in water-insoluble organic solvents than in water-soluble ones; Trigonopsis variabilis [Lutz-Wahl 2006]
- enzyme immobilized on Amberzyme oxirane resin can be recycled more than 14 times without significant loss of activity; Trigonopsis variabilis [Zheng 2006]
- glycerol, 10%, stabilizes; Rhodotorula toruloides [Pollegioni 1992, Simonetta 1987]
- glycerol, 50% stabilizes; Candida tropicalis [Yoshizawa 1986]
- good stability to urea denaturation; Homo sapiens [Molla 2006]
- His-tagged DAAO loses its flavin cofactor upon dilution or prolonged dialysis against FAD-free solvents leading to the catalytic inactivation; Trigonopsis variabilis [Arroyo 2007]
- homodimer is stable even in the apoprotein form; Homo sapiens [Kawazoe 2006]
- immobilisation on PEI 25 kDa Sepabeads and treatment with 0.5% glutaraldehyde solution at pH 7-8 and 25°C for 16 h leads to 160fold increased enzyme stability; Trigonopsis variabilis [Pollegioni 2007b]
- incubation of the mutant enzyme DELTASer308-Lys321 with 10% trypsin in presence of exogenous FAD, 0.2 mM, shows that the rate of activity loss is lower than that determined in absence of exogenous FAD; Rhodotorula toruloides [Piubelli 2002]
- m-toluic acid stabilizes; Trigonopsis variabilis [Berg 1976]
- multisubunit immobilization on highly activated glyoxyl agarose improves stability of the enzyme 1500fold, at a protein concentration of 0.0067 mg/ml.; Rhodotorula toruloides [Betancor 2003]
- multisubunit immobilization on highly activated glyoxyl agarose marginally improves stability of the enzyme, 15-20fold, at a protein concentration of 0.0067 mg/ml. Dissociation of FAD is not prevented by immobilization; Trigonopsis variabilis [Betancor 2003]
- oriented immobilization of a chimeric oxidase maintains 80% of the original activity in microparticle-bound enzymes. Mildly permeabilized cells in which N-terminally tagged TvDAO in which a 12-amino-acid peptide is fused in frame to the N-terminus (TvDAOstrepN) is physically entrapped are employed for the batchwise conversion of D-Ala in an aerated enzyme reactor. The cells could be reused for at least three rounds of reaction with only small losses of activity. The free enzyme, however, is rapidly inactivated under the same reaction conditions (half-life: 1.2 h); Trigonopsis variabilis [Dib 2007]
- stabilization of the enzyme by immobilization onto Fe3O4 magnetic nanoparticles, after immobilization the Tm increases from 45°C of the free form to 55°C. In the presence of 20 mM H2O2, the immobilized form retains 93% of its activity after 5 h while the free form is completely inactivated after 3.5 h; Rhodotorula toruloides [Hsieh 2009]
- stable homodimer even in the apoprotein form; Homo sapiens [Molla 2006]
- stable to guanidine; Trigonopsis variabilis [Pollegioni 1993b]
- the catalytic efficiency of immobilized DAO (onto streptavidin-coated magnetic beads through the interaction between biotin and streptavidin) toward D-alanine is decreased by 56%; Rhodotorula toruloides, Trigonopsis variabilis [Wang 2008b]
- the half-life of the enzyme can be up to 15.5 days by treating the cetyltrimethylammonium bromide-permeabilized cells with 1% (w/v) glutaraldehyde; Komagataella pastoris [Tan 2011]
- the midpoint contration of urea required for unfolding is 1.4-1.8 M for wild-type enzyme and 0.8-1.1 M for mutant enzyme W243Y; Rhodotorula toruloides [Caldinelli 2006]
- the surfactant Pluronic F-68 stabilizes immobilized DAO by protecting the enzyme from the deleterious effect of gas-liquid interfaces; Trigonopsis variabilis [Dib 2008]
- trypsin, 10% w/w, inactivation and proteolysis under nondenaturing conditions; Sus scrofa [Tarelli 1990]

References:
[Tosa 1974] Tosa, T.; Sano, R.; Chibata, I. Immobilized D-amino acid oxidase. Preparation, some enzymatic properties, and potential uses (1974), Agric. Biol. Chem., 38, 1529-1534.
[Pollegioni 1992] Pollegioni, L.; Falbo, A.; Pilone, M.S. Specificity and kinetics of Rhodotorula gracilis D-amino acid oxidase (1992), Biochim. Biophys. Acta, 1120, 11-16.
[Yoshizawa 1986] Yoshizawa, M.; Ueda, M.; Mozaffar, S.; Tanaka, A. Some properties of peroxisome-associated D-amino acid oxidase from Candida tropicalis (1986), Agric. Biol. Chem., 50, 2637-2638.
[Tarelli 1990] Tarelli, G.T.; Vanoni, M.A.; Negri, A.; Curti, B. Characterization of a fully active N-terminal 37-kDa polypeptide obtained by limited tryptic cleavage of pig kidney D-amino acid oxidase (1990), J. Biol. Chem., 265, 21242-21246.
[Berg 1976] Berg, C.P.; Rodden, F.A. Purification of D-amino oxidase from Trigonopsis variabilis (1976), Anal. Biochem., 71, 214-222.
[Rosenfeld 1977] Rosenfeld, M.G.; Leiter, E.H. Isolation and characterization of a mitochondrial D-amino acid oxidase from Neurospora crassa (1977), Can. J. Biochem., 55, 66-74.
[Pistorius 1977] Pistorius, E.K.; Voss, H. A D-amino acid oxidase from Chlorella vulgaris (1977), Biochim. Biophys. Acta, 481, 395-406.
[Kubicek-Pranz 1985] Kubicek-Pranz, E.M.; Röhr, M. D-amino acid oxidase from the yeast Trigonopsis variabilis (1985), J. Appl. Biochem., 7, 104-113.
[Schraeder 1996] Schraeder, T.; Andreesen, J.R. Properties and chemical modification of D-amino acid oxidase from Trigonopsis variabilis (1996), Arch. Microbiol., 165, 41-47.
[Simonetta 1987] Simonetta, M.P.; Vanoni, M.A.; Casalin, P. Purification and properties of D-amino-acid oxidase, an inducible flavoenzyme from Rhodotorula gracilis (1987), Biochim. Biophys. Acta, 914, 136-142.
[Pollegioni 2000] Pollegioni, L.; Porrini, D.; Molla, G.; Pilone, M.S. Redox potentials and their pH dependence of D-amino-acid oxidase of Rhodotorula gracilis and Trigonopsis variabilis (2000), Eur. J. Biochem., 267, 6624-6632.
[Pollegioni 1993b] Pollegioni, L.; Buto, S.; Tischer, W.; Ghisla, S.; Pilone, M.S. Characterization of D-amino acid oxidase from Trigonopsis variabilis (1993), Biochem. Mol. Biol. Int., 31, 709-717.
[Bakke 2004] Bakke, M.; Kajiyama, N. Improvement in thermal stability and substrate binding of pig kidney D-amino acid oxidase by chemical modification (2004), Appl. Biochem. Biotechnol., 112, 123-131.
[Tishkov 2005] Tishkov, V.I.; Khoronenkova, S.V. D-Amino acid oxidase: structure, catalytic mechanism, and practical application (2005), Biochemistry, 70, 40-54.
[Betancor 2003] Betancor, L.; Hidalgo, A.; Fernandez-Lorente, G.; Mateo, C.; Rodriguez, V.; Fuentes, M.; Lopez-Gallego, F.; Fernandez-Lafuente, R.; Guisan, J.M. Use of physicochemical tools to determine the choice of optimal enzyme: stabilization of D-amino acid oxidase (2003), Biotechnol. Prog., 19, 784-788.
[Pollegioni 2004] Pollegioni, L.; Caldinelli, L.; Molla, G.; Sacchi, S.; Pilone, M.S. Catalytic properties of D-amino acid oxidase in cephalosporin C bioconversion: a comparison between proteins from different sources (2004), Biotechnol. Prog., 20, 467-473.
[Sarower 2005] Sarower, M.G.; Okada, S.; Abe, H. Catalytic and structural characteristics of carp hepatopancreas D-amino acid oxidase expressed in Escherichia coli (2005), Comp. Biochem. Physiol. B, 140, 417-425.
[Piubelli 2002] Piubelli, L.; Caldinelli, L.; Molla, G.; Pilone, M.S.; Pollegioni, L. Conversion of the dimeric D-amino acid oxidase from Rhodotorula gracilis to a monomeric form. A rational mutagenesis approach (2002), FEBS Lett., 526, 43-48.
[Sarower 2003b] Sarower, M.G.; Matsui, T.; Abe, H. Distribution and characteristics of D-amino acid and D-aspartate oxidases in fish tissues (2003), J. Exp. Zool. A, 295, 151-159.
[Pollegioni 2003] Pollegioni, L.; Iametti, S.; Fessas, D.; Caldinelli, L.; Piubelli, L.; Barbiroli, A.; Pilone, M.S.; Bonomi, F. Contribution of the dimeric state to the thermal stability of the flavoprotein D-amino acid oxidase (2003), Protein Sci., 12, 1018-1029.
[Verweij 1993] Verweij, J.; Vroom, E.D. Industrial transformation of penicillins and cephalosporins (1993), Rec. Trav. Chim. Pays-Bas, 112, 66-81.
[Dib 2007] Dib, I.; Stanzer, D.; Nidetzky, B. Trigonopsis variabilis D-amino aacid oxidase: control of protein quality and opportunities for biocatalysis through production in Escherichia coli (2007), Appl. Environ. Microbiol., 73, 331-333.
[Zheng 2006] Zheng, H.; Wang, X.; Chen, J.; Zhu, K.; Zhao, Y.; Yang, Y.; Yang, S.; Jiang, W. Expression, purification, and immobilization of His-tagged D-amino acid oxidase of Trigonopsis variabilis in Pichia pastoris (2006), Appl. Microbiol. Biotechnol., 70, 683-689.
[Bakke 2006] Bakke, M.; Setoyama, C.; Miura, R.; Kajiyama, N. Thermostabilization of porcine kidney D-amino acid oxidase by a single amino acid substitution (2006), Biotechnol. Bioeng., 93, 1023-1027.
[Dib 2006] Dib, I.; Slavica, A.; Riethorst, W.; Nidetzky, B. Thermal inactivation of D-amino acid oxidase from Trigonopsis variabilis occurs via three parallel paths of irreversible denaturation (2006), Biotechnol. Bioeng., 94, 645-654.
[Caldinelli 2006] Caldinelli, L.; Molla, G.; Pilone, M.S.; Pollegioni, L. Tryptophan 243 affects interprotein contacts, cofactor binding and stability in D-amino acid oxidase from Rhodotorula gracilis (2006), FEBS J., 273, 504-512.
[Molla 2006] Molla, G.; Sacchi, S.; Bernasconi, M.; Pilone, M.S.; Fukui, K.; Polegioni, L. Characterization of human D-amino acid oxidase (2006), FEBS Lett., 580, 2358-2364.
[Lutz-Wahl 2006] Lutz-Wahl, S.; Trost, E.M.; Wagner, B.; Manns, A.; Fischer, L. Performance of D-amino acid oxidase in presence of ionic liquids (2006), J. Biotechnol., 124, 163-171.
[Kawazoe 2006] Kawazoe, T.; Tsuge, H.; Pilone, M.S.; Fukui, K. Crystal structure of human D-amino acid oxidase: context-dependent variability of the backbone conformation of the VAAGL hydrophobic stretch located at the si-face of the flavin ring (2006), Protein Sci., 15, 2708-2717.
[Pernot 2008] Pernot, P.; Mothet, J.P.; Schuvailo, O.; Soldatkin, A.; Pollegioni, L.; Pilone, M.; Adeline, M.T.; Cespuglio, R.; Marinesco, S. Characterization of a yeast D-amino acid oxidase microbiosensor for D-serine detection in the central nervous system (2008), Anal. Chem., 80, 1589-1597.
[Tan 2007] Tan, Q.; Song, Q.; Zhang, Y.; Wei, D. Characterization and application of D-amino acid oxidase and catalase within permeabilized Pichia pastoris cells in bioconversions (2007), Appl. Biochem. Biotechnol., 136, 279-289.
[Geueke 2007] Geueke, B.; Weckbecker, A.; Hummel, W. Overproduction and characterization of a recombinant D-amino acid oxidase from Arthrobacter protophormiae (2007), Appl. Microbiol. Biotechnol., 74, 1240-1247.
[Pollegioni 2008] Pollegioni, L.; Molla, G.; Sacchi, S.; Rosini, E.; Verga, R.; Pilone, M.S. Properties and applications of microbial D-amino acid oxidases: current state and perspectives (2008), Appl. Microbiol. Biotechnol., 78, 1-16.
[Nidetzky 2007] Nidetzky, B. Stability and stabilization of D-amino acid oxidase from the yeast Trigonopsis variabilis (2007), Biochem. Soc. Trans., 35, 1588-1592.
[Arroyo 2007] Arroyo, M.; Menendez, M.; Garcia, J.L.; Campillo, N.; Hormigo, D.; De la Mata, I.; Castillon, M.P.; Acebal, C. The role of cofactor binding in tryptophan accessibility and conformational stability of His-tagged D-amino acid oxidase from Trigonopsis variabilis (2007), Biochim. Biophys. Acta, 1774, 556-565.
[Nahalka 2008] Nahalka, J.; Dib, I.; Nidetzky, B. Encapsulation of Trigonopsis variabilis D-amino acid oxidase and fast comparison of the operational stabilities of free and immobilized preparations of the enzyme (2008), Biotechnol. Bioeng., 99, 251-260.
[Wang 2008a] Wang, S.J.; Yu, C.Y.; Lee, C.K.; Chern, M.K.; Kuan, I.C. Subunit fusion of two yeast D-amino acid oxidases enhances their thermostability and resistance to H2O2 (2008), Biotechnol. Lett., 30, 1415-1422.
[Wang 2008b] Wang, S.J.; Yu, C.Y.; Kuan, I.C. Stabilization of native and double D-amino acid oxidases from Rhodosporidium toruloides and Trigonopsis variabilis by immobilization on streptavidin-coated magnetic beads (2008), Biotechnol. Lett., 30, 1973-1981.
[Pollegioni 2007b] Pollegioni, L.; Sacchi, S.; Caldinelli, L.; Boselli, A.; Pilone, M.S.; Piubelli, L.; Molla, G. Engineering the properties of D-amino acid oxidases by a rational and a directed evolution approach (2007), Curr. Protein Pept. Sci., 8, 600-618.
[Kuan 2008] Kuan, I.; Liao, R.; Hsieh, H.; Chen, K.; Yu, C. Properties of Rhodotorula gracilis D-amino acid oxidase immobilized on magnetic beads through His-tag (2008), J. Biosci. Bioeng., 105, 110-115.
[Mora 2009] Mora, M.F.; Giacomelli, C.E.; Garcia, C.D. Interaction of D-amino acid oxidase with carbon nanotubes: implications in the design of biosensors (2009), Anal. Chem., 81, 1016-1022.
[Hsieh 2009] Hsieh, H.C.; Kuan, I.C.; Lee, S.L.; Tien, G.Y.; Wang, Y.J.; Yu, C.Y. Stabilization of D-amino acid oxidase from Rhodosporidium toruloides by immobilization onto magnetic nanoparticles (2009), Biotechnol. Lett., 31, 557-563.
[Dib 2008] Dib, I.; Nidetzky, B. The stabilizing effects of immobilization in D-amino acid oxidase from Trigonopsis variabilis (2008), BMC Biotechnol., 8, 72.
[Nguyen 2009] Nguyen, L.P.; Hsu, E.L.; Chowdhury, G.; Dostalek, M.; Guengerich, F.P.; Bradfield, C.A. D-amino acid oxidase generates agonists of the aryl hydrocarbon receptor from D-tryptophan (2009), Chem. Res. Toxicol., 22, 1897-1904.
[Rosini 2009] Rosini, E.; Pollegioni, L.; Ghisla, S.; Orru, R.; Molla, G. Optimization of D-amino acid oxidase for low substrate concentrations - towards a cancer enzyme therapy (2009), FEBS J., 276, 4921-4932.
[Duplantier 2009] Duplantier, A.J.; Becker, S.L.; Bohanon, M.J.; Borzilleri, K.A.; Chrunyk, B.A.; Downs, J.T.; Hu, L.Y.; El-Kattan, A.; James, L.C.; Liu, S.; Lu, J.; Maklad, N.; Mansour, M.N.; Mente, S.; Piotrowski, M.A.; Sakya, S.M.; Sheehan, S.; Steyn, S.J.; Strick, C.A.; Williams, V.A.; Zhang, L. Discovery, SAR, and pharmacokinetics of a novel 3-hydroxyquinolin-2(1H)-one series of potent D-amino acid oxidase (DAAO) inhibitors (2009), J. Med. Chem., 52, 3576-3585.
[Smith 2009] Smith, S.M.; Uslaner, J.M.; Yao, L.; Mullins, C.M.; Surles, N.O.; Huszar, S.L.; McNaughton, C.H.; Pascarella, D.M.; Kandebo, M.; Hinchliffe, R.M.; Sparey, T.; Brandon, N.J.; Jones, B.; Venkatraman, S.; Young, M.B.; Sachs, N.; Jacobson, M.A.; Hutson, P.H. The behavioral and neurochemical effects of a novel D-amino acid oxidase inhibitor compound 8 [4H-thieno [3,2-b]pyrrole-5-carboxylic acid] and D-serine (2009), J. Pharmacol. Exp. Ther., 328, 921-930.
[Zhao 2009a] Zhao, W.J.; Gao, Z.Y.; Wei, H.; Nie, H.Z.; Zhao, Q.; Zhou, X.J.; Wang, Y.X. Spinal D-amino acid oxidase contributes to neuropathic pain in rats (2009), J. Pharmacol. Exp. Ther., 332, 248-254.
[Abou El-Magd 2009] Abou El-Magd, R.; Park, H.; Kawazoe, T.; Iwana, S.; Ono, K.; Chung, S.; Miyano, M.; Yorita, K.; Sakai, T.; Fukui, K.; J. Psychopharmacol. (Oxford) 2009, 1-13 (2009) The effect of risperidone on D-amino acid oxidase activity as a hypothesis for a novel mechanism of action in the treatment of schizophrenia
[Tojo 2009] Tojo, Y.; Hamase, K.; Konno, R.; Koyanagi, S.; Ohdo, S.; Zaitsu, K. Simple and rapid genotyping of D-amino acid oxidase gene recognizing a crucial variant in the ddY strain using microchip electrophoresis (2009), J. Sep. Sci., 32, 430-436.
[Romano 2009] Romano, D.; Molla, G.; Pollegioni, L.; Marinelli, F. Optimization of human D-amino acid oxidase expression in Escherichia coli (2009), Protein Expr. Purif., 68, 72-78.
[Caldinelli 2009] Caldinelli, L.; Molla, G.; Sacchi, S.; Pilone, M.S.; Pollegioni, L. Relevance of weak flavin binding in human D-amino acid oxidase (2009), Protein Sci., 18, 801-810.
[Mueller 2010] Mueller, M.; Kratzer, R.; Schiller, M.; Slavica, A.; Rechberger, G.; Kollroser, M.; Nidetzky, B. The role of Cys108 in Trigonopsis variabilis D-amino acid oxidase examined through chemical oxidation studies and point mutations C108S and C108D (2010), Biochim. Biophys. Acta, 1804, 1483-1491.
[Katane 2010b] Katane, M.; Saitoh, Y.; Seida, Y.; Sekine, M.; Furuchi, T.; Homma, H.; Chem. Biodivers. 7, 1424-1434 (2010) Comparative characterization of three D-aspartate oxidases and one D-amino acid oxidase from Caenorhabditis elegans
[Saam 2010] Saam, J.; Rosini, E.; Molla, G.; Schulten, K.; Pollegioni, L.; Ghisla, S. O2 reactivity of flavoproteins: dynamic access of dioxygen to the active site and role of a H+ relay system in D-amino acid oxidase (2010), J. Biol. Chem., 285, 24439-24446.
[Wong 2010] Wong, K.S.; Fong, W.P.; Tsang, P.W. A single Phe54Tyr substitution improves the catalytic activity and thermostability of Trigonopsis variabilis D-amino acid oxidase (2010), New Biotechnol., 27, 78-84.
[Caldinelli 2010] Caldinelli, L.; Molla, G.; Bracci, L.; Lelli, B.; Pileri, S.; Cappelletti, P.; Sacchi, S.; Pollegioni, L. Effect of ligand binding on human D-amino acid oxidase: implications for the development of new drugs for schizophrenia treatment (2010), Protein Sci., 19, 1500-1512.
[Tan 2011] Tan, Q.; Zhang, Y.; Wei, D. Characterization and stability of D-amino acid oxidase and catalase within the permeabilized recombinant Pichia pastoris cells (2011), Afr. J. Biotechnol., 10, 19153-19160.
[Soma 2013] Soma, H.; Furuya, R.; Kaneko, R.; Tsukamoto, A.; Sirasu, K.; Tanigawa, M.; Nagata, Y. D-Amino acid oxidase and presence of D-proline in Xenopus laevis (2013), Comp. Biochem. Physiol. B, 166, 165-171.
[Ou 2015] Ou, Q.; Liu, Y.; Deng, J.; Chen, G.; Yang, Y.; Shen, P.; Wu, B.; Jiang, C. A novel D-amino acid oxidase from a contaminated agricultural soil metagenome and its characterization (2015), Antonie van Leeuwenhoek, 107, 1615-1623 .
[Takahashi 2014] Takahashi, S.; Furukawara, M.; Omae, K.; Tadokoro, N.; Saito, Y.; Abe, K.; Kera, Y. A highly stable d-amino acid oxidase of the thermophilic bacterium Rubrobacter xylanophilus (2014), Appl. Environ. Microbiol., 80, 7219-7229 .
[Du 2015] Du, K.; Sun, J.; Song, X.; Song, C.; Feng, W. Enhancement of the solubility and stability of D-amino acid oxidase by fusion to an elastin like polypeptide (2015), J. Biotechnol., 212, 50-55 .
[Murtas 2017] Murtas, G.; Sacchi, S.; Valentino, M.; Pollegioni, L. Biochemical properties of human D-amino acid oxidase (2017), Front. Mol. Biosci., 4, 88 .
[Shimekake 2019] Shimekake, Y.; Furuichi, T.; Abe, K.; Kera, Y.; Takahashi, S. A novel thermostable D-amino acid oxidase of the thermophilic fungus Rasamsonia emersonii strain YA (2019), Sci. Rep., 9, 11948 .